Tetrahydrofolate interconversion in Halorubrum lacusprofundi (strain ATCC 49239 / DSM 5036 / JCM 8891 / ACAM 34)

Class: One-carbon metabolism

Member: Serine hydroxymethyltransferase, gene glyA (Hlac_2034), UniProt B9LQJ1, EC 2.1.2.1
  (6R)-5,10-methylene-5,6,7,8-tetrahydrofolate + glycine + H2O = (6S)-5,6,7,8-tetrahydrofolate + L-serine [RHEA:15481]
  Cofactors: pyridoxal 5'-phosphate
  Location: Cytoplasm
  Evidence for the pathway: by sequence model
